A KEGG ortholog group

## Functional classification
  KEGG Orthology (KO) > Not Included in Pathway or Brite > Unclassified: signaling and cellular processes > Others

This ortholog is oocyte-secreted protein.
KEGG ortholog K25756
Symbol: OOSP

## Genes in model organisms
  Homo sapiens (human): OOSP4B, OOSP3, OOSP4A, OOSP2, OOSP1
  Mus musculus (house mouse): Oosp1, Oosp2, Oosp3
  Rattus norvegicus (rat): Oosp2

## References
  Abbasi F et al. CRISPR/Cas9-Mediated Genome Editing Reveals Oosp Family Genes are Dispensable for Female Fertility in Mice. Cells 9:E821 (2020) PMID:32231122
  Paillisson A et al. Identification, characterization and metagenome analysis of oocyte-specific genes organized in clusters in the mouse genome. BMC Genomics 6:76 (2005) PMID:15907208
